# A0A173ADG5
Organism: Homo sapiens

Complexes listed under this subunit:
1. A0A0A8WFP6, A0A173ADG5 [PDB; PDB:3pl6]